Hydrogen sulfide biosynthesis in Neisseria meningitidis serogroup C (strain 053442)

Class: Sulfur metabolism

Sub-pathway: hydrogen sulfide from sulfite (NADPH route)
Step 1 of 1: Sulfite reductase [NADPH] hemoprotein beta-component, gene cysI (NMCC_1069), UniProt A9LZ72, EC 1.8.1.2
  hydrogen sulfide + 3 NADP(+) + 3 H2O = sulfite + 3 NADPH + 4 H(+) [RHEA:13801]
  Cofactors: siroheme, [4Fe-4S] cluster
  Evidence for the pathway: by sequence model
Step 1 of 1: Sulfite reductase [NADPH] flavoprotein alpha-component, gene cysJ (NMCC_1070), UniProt A9LZ73, EC 1.8.1.2
  hydrogen sulfide + 3 NADP(+) + 3 H2O = sulfite + 3 NADPH + 4 H(+) [RHEA:13801]
  Cofactors: FAD, FMN
  Function: Component of the sulfite reductase complex that catalyzes the 6-electron reduction of sulfite to sulfide. This is one of several activities required for the biosynthesis of L-cysteine from sulfate. The flavoprotein component catalyzes the electron flow from NADPH -> FAD -> FMN to the hemoprotein component.
  Evidence for the pathway: by sequence model
